ABEE (cpd00443) in ModelSEED biochemistry

formula C7H6NO2, charge -1, mass 136.0; SMILES Nc1ccc(C(=O)[O-])cc1; InChIKey ALYNCZNDIQEVRV-UHFFFAOYSA-M

Synonyms: 4-Aminobenzoate; 4-Aminobenzoic acid; 4-aminobenzoate; 4-aminobenzoic acid; 4-aminobenzoic acid, ion(1-); p-aminobenzoate; p-Aminobenzoate; p-aminobenzoic acid

KEGG C00568; MetaCyc P-AMINO-BENZOATE; ChEBI 17836; BiGG 4abz

Formed in:
- ADC => Pyruvate + H+ + ABEE (rxn03841, EC 4.1.3.38)
- ABEE [inside] <=> ABEE [outside] (rxn09794)
- H+ [outside] + ABEE [outside] <=> H+ [inside] + ABEE [inside] (rxn10421)
- L-Glutamine + Chorismate => Pyruvate + L-Glutamate + H+ + ABEE (rxn11258)
- NH3 + H+ + 5-Dehydroquinate => 4 H2O + ABEE (rxn20819)
- H2O + 4-aminobenzoyl-glutamate <=> L-Glutamate + ABEE (rxn26090, EC 3.5.1.-)
- H2O + N-(4-aminobenzoyl)-L-glutamate <=> L-Glutamate + ABEE (rxn50397)
- 2 O2 + NH3 + 2 Donor-H2 + GLYCOGENIN <=> 3 H2O + 2 H+ + ABEE + 2 Acceptor + Formate-acetyltransferase-glycine (rxn58981)
- H2O + Benzocaine => H+ + Ethanol + ABEE (rxn60460)
Consumed in:
- H+ + ABEE => CO2 + Aniline (rxn01356, EC 4.1.1.24)
- NADH + O2 + 2 H+ + ABEE => H2O + NAD + CO2 + p-Aminophenol (rxn01863, EC 1.14.13.27)
- NADPH + O2 + 2 H+ + ABEE => H2O + NADP + CO2 + p-Aminophenol (rxn01864, EC 1.14.13.27)
- ABEE + 6-hydroxymethyl dihydropterin <=> H2O + Dihydropteroate (rxn02200, EC 2.5.1.15)
- ABEE + 2-Amino-4-hydroxy-6-hydroxymethyl-7-8-dihydropteridinediphosphate => PPi + Dihydropteroate (rxn02201, EC 2.5.1.15)
- ABEE + Sulfanilic acid <=> 4 H+ + 4-Carboxy-4'-sulfoazobenzene (rxn03589, EC 1.7.1.-)
- O2 + 3 H+ + ABEE => NH3 + Protocatechuate (rxn03592, EC 1.14.12.-)
- H+ + PRPP + ABEE <=> CO2 + PPi + 4-(B-D-ribofuranosyl)aminobenzene 5'-phosphate (rxn10446)
- ABEE + (2-amino-4-hydroxy-7,8-dihydropteridin-6-yl)methyl-trihydrogen-diphosphate <=> PPi + Dihydropteroate (rxn12954)
- ABEE + 2-amino-6-(hydroxymethyl)-7,8-dihydropteridin-4-ol <=> H2O + Dihydropteroate (rxn12955)
- O2 + 2 H+ + ABEE + NADH-P-OR-NOP <=> H2O + CO2 + p-Aminophenol + NAD-P-OR-NOP (rxn18920, EC 1.14.13.27)
- ATP + L-Glutamate + ABEE <=> PPi + AMP + H+ + 4-aminobenzoyl-glutamate (rxn21191, EC 6.3.-.-)
- ATP + CoA + ABEE <=> ADP + Phosphate + PABA -CoA (rxn22484)
- NADPH + O2 + H+ + ABEE => H2O + NADP + 4-hydroxylaminobenzoate (rxn22533)
- ABEE + UDP-GLUCOSE <=> UDP + p-PAPA-Glc (rxn24130)
- UDP-glucose + ABEE <=> UDP + p-PAPA-Glc (rxn24131)
- H+ + PRPP + ABEE => CO2 + PPi + 4-(beta-D-ribofuranosyl)aminobenzene-5'-phosphate (rxn24636, EC 2.4.2.-, 2.4.2.54)
- ABEE + Dihydropterin-CH2OH-Pyrophosphate <=> PPi + Dihydropteroate (rxn33974, EC 2.5.1.15)
- ABEE + all-trans-Hexaprenyl diphosphate => PPi + 3-hexaprenyl-4-aminobenzoate (rxn41829)
- 2 O2 + 2 H+ + ABEE + Donor-H2 <=> 2 H2O + 4-Nitrobenzoic acid + Sulfur-Acceptors (rxn54570)
- 2 O2 + ABEE + Donor-H2 <=> 2 H2O + 4-Nitrobenzoic acid + Acceptor (rxn58617)
- O2 + ABEE + Donor-H2 <=> H2O + Acceptor + 4-hydroxylaminobenzoate (rxn59605)